MNXR113913: S-adenosyl-L-methionine:tRNA(Phe) {7-[(3S)-3-amino-3-carboxypropyl]wyosine37-O}-methyltransferase

Reaction: S-adenosyl-L-homocysteine + 7-[(3S)-3-Amino-3-(methoxycarbonyl)propyl]wyosine in tRNA(Phe) + H(+) = S-adenosyl-L-methionine + 7-[(3S)-(3-Amino-3-carboxypropyl)]wyosine in tRNA(Phe)
Mass and charge balanced.
Compounds:
- S-adenosyl-L-homocysteine (MNXM1102167; chebi:57856), C14H20N6O5S, charge 0, SMILES NC1=NC=NC2=C1N=CN2[C@@H]1O[C@H](CSCC[C@H]([NH3+])C(=O)[O-])[C@@H](O)[C@H]1O
- 7-[(3S)-3-Amino-3-(methoxycarbonyl)propyl]wyosine in tRNA(Phe) (MNXM147875; keggC:C20659), C29H43N6O22P3*2, charge 0, SMILES [*][C@@H]1O[C@H](COP(=O)(O)O[C@H]2[C@@H](O)[C@H](N3C=NC4=C3N(C)C3=NC(C)=C(CC[C@H](N)C(=O)OC)N3C4=O)O[C@@H]2COP(=O)(O)O[C@H]2[C@@H](O)[C@H]([*])O[C@@H]2COP(=O)(O)O)[C@@H](O)[C@H]1O
- H(+) (MNXM1; mnx:PROTON), H, charge 1, SMILES [H+]
- S-adenosyl-L-methionine (MNXM1363767; chebi:59789), C15H23N6O5S, charge 1, SMILES C[S+](CC[C@H]([NH3+])C(=O)[O-])C[C@H]1O[C@@H](N2C=NC3=C2N=CN=C3N)[C@H](O)[C@@H]1O
- 7-[(3S)-(3-Amino-3-carboxypropyl)]wyosine in tRNA(Phe) (MNXM147391; keggC:C20649), C28H41N6O22P3*2, charge 0, SMILES [*][C@@H]1O[C@H](COP(=O)(O)O[C@H]2[C@@H](O)[C@H](N3C=NC4=C3N(C)C3=NC(C)=C(CC[C@H](N)C(=O)O)N3C4=O)O[C@@H]2COP(=O)(O)O[C@H]2[C@@H](O)[C@H]([*])O[C@@H]2COP(=O)(O)O)[C@@H](O)[C@H]1O
EC numbers: 2.1.1.290 (tRNA(Phe) [7-(3-amino-3-carboxypropyl)wyosine(37)-O]-methyltransferase)

The same reaction in each source database:
- KEGG R10586 (S-adenosyl-L-methionine:tRNA(Phe) {7-[(3S)-3-amino-3-carboxypropyl]wyosine37-O}-methyltransferase): 7-[(3S)-(3-Amino-3-carboxypropyl)]wyosine in tRNA(Phe) + S-Adenosyl-L-methionine <=> 7-[(3S)-3-Amino-3-(methoxycarbonyl)propyl]wyosine in tRNA(Phe) + S-Adenosyl-L-homocysteine
